Curated lipid reactions of one Mus musculus enzyme (SwissLipids):

- beta-D-galactosyl-(1->4)-N-acetyl-beta-D-glucosaminyl-(1->3)-beta-D-galactosyl-(1->4)-beta-D-glucosyl-(11')-ceramide + GDP-beta-L-fucose => H+ + GDP + beta-D-galactosyl-(1->4)-[alpha-L-fucosyl-(1->3)]-N-acetyl-beta-D-glucosaminyl-(1->3)-beta-D-galactosyl-(1->4)-beta-D-glucosyl-(11')-ceramide [RHEA:48377]
- alpha-D-galactosyl-(1->3)-beta-D-galactosyl-(1->4)-N-acetyl-beta-D-glucosaminyl-(1->3)-beta-D-galactosyl-(1->4)-beta-D-glucosyl-(11')-ceramide + GDP-beta-L-fucose => alpha-D-galactosyl-(1->3)-beta-D-galactosyl-(1->4)-[alpha-L-fucosyl-(1->3)]-N-acetyl-beta-D-glucosaminyl-(1->3)-beta-D-galactosyl-(1->4)-beta-D-glucosyl-(11')-ceramide + H+ + GDP [RHEA:48381]
- GDP-beta-L-fucose + alpha-N-glycoloylneuraminosyl-(2->3)-beta-D-galactosyl-(1->4)-N-acetyl-beta-D-glucosaminyl-(1->3)-beta-D-galactosyl-(1->4)-N-acetyl-beta-D-glucosaminyl-(1->3)-beta-D-galactosyl-(1->4)-beta-D-glucosyl-(11')-ceramide => alpha-N-glycoloylneuraminosyl-(2->3)-beta-D-galactosyl-(1->4)-N-acetyl-beta-D-glucosaminyl-(1->3)-beta-D-galactosyl-(1->4)-[alpha-L-fucosyl-(1->3)]-N-acetyl-beta-D-glucosaminyl-(1->3)-beta-D-galactosyl-(1->4)-beta-D-glucosyl-(11')-ceramide + GDP + H+ [RHEA:48389]

This is Fut9 (4-galactosyl-N-acetylglucosaminide 3-alpha-L-fucosyltransferase 9, O88819), Mus musculus.